# YKT6 (YKT6 vesicular SNARE protein)

Organism: Homo sapiens
Source: PhosphoSitePlus regulatory sites

Modified sites with a known effect (1):
- S174 phosphorylation: LDDLVSKsEVLGTQS | domain Synaptobrevin | function: molecular association, regulation; intracellular localization; protein conformation | process: cell growth, inhibited; autophagy, inhibited | protein binding: GOSR2 (disrupted); SCFD1 (disrupted); STX17 (disrupted); SNAP29 (disrupted) | PMID 33723042

Protein type: EC 2.3.1.-; Endoplasmic reticulum; Membrane protein, integral; Transferase; Vesicle
UniProt: O15498
